Text mining of the figure suggests these Homo sapiens genes: KEAP1, NQO1, MAF

Caption: The role of interventions in nuclear factor erythroid 2-related factor 2-Kelch-like ECH-associated protein 1 signaling pathway. Nuclear factor erythroid 2-related factor 2 (Nrf2) can be activated by interventions such as nutrition (phytochemical, phenolic acids), pharmacology (MG132, H2S) and oxidative and electrophilic stimuli. Under basal conditions, Nrf2 is sequestered in the cytosol by binding with Kelch-like ECH-associated protein 1 (Keap1). On activation, Nrf2 can be released from Keap1 and translocated into the nucleus. Nrf2 forms a heterodimer with musculo-aponeurotic fibrosarcoma (Maf) and antioxidant response element (ARE) and regulates phase II anti-oxidant enzymes. NQO-1: NAD(P)H quinone oxidoreductase-1; GST: Glutathione S-transferase; GPx: Glutathione peroxidase; HO-1: Heme oxygenase-1.
Paper: Effects of interventions on oxidative stress and inflammation of cardiovascular diseases. Sewon Lee, et al. World J Cardiol. 2011 Jan 26;3(1):18-24. PMC3030733, Figure 1
Pathway figure: Interventions in nuclear factor erythroid 2-related factor 2-Kelch-like ECH-associated protein 1 signaling pathway
